MNXR167093: aflatoxin B synthase

Reaction: 2 reduced [NADPH--hemoprotein reductase] (MNXM1090405) + 2 O2 (MNXM735438) + 8-O-methyldihydrosterigmatocystin (MNXM740842) = 2 oxidized [NADPH--hemoprotein reductase] (MNXM1090406) + CO2 (MNXM13) + methanol (MNXM729799) + aflatoxin B2 (MNXM735522) + H2O (WATER)
Not balanced or not checked.
Compounds:
- reduced [NADPH--hemoprotein reductase] (MNXM1090405; rheaG:11964)
- O2 (MNXM735438; chebi:15379), O2, charge 0, SMILES O=O
- 8-O-methyldihydrosterigmatocystin (MNXM740842; chebi:72678), C19H16O6, charge 0, SMILES COC1=C2C(=O)C3=C(OC)C=C4O[C@H]5OCC[C@H]5C4=C3OC2=CC=C1
- oxidized [NADPH--hemoprotein reductase] (MNXM1090406; rheaG:11965)
- CO2 (MNXM13; chebi:16526), CO2, charge 0, SMILES O=C=O
- methanol (MNXM729799; chebi:17790), CH4O, charge 0, SMILES [H]OC([H])([H])[H]
- aflatoxin B2 (MNXM735522; chebi:48209), C17H14O6, charge 0, SMILES COC1=C2C3=C(C(=O)CC3)C(=O)OC2=C2C(=C1)O[C@H]1OCC[C@@H]21
- H2O (WATER; mnx:WATER), H2O, charge 0, SMILES [H]O[H]
EC numbers: 1.14.14.117 (aflatoxin B synthase)

The same reaction in each source database:
- Rhea 35763: 8-O-methyldihydrosterigmatocystin + 2 reduced [NADPH--hemoprotein reductase] + 2 O2 = aflatoxin B2 + methanol + 2 oxidized [NADPH--hemoprotein reductase] + CO2 + H2O + 2 H(+)
